FAAH, fatty acid amide hydrolase (Homo sapiens)
===============================================

Lipid-related gene in the LIPID MAPS Proteome Database (LMP002207). Gene ID 2166. UniProt O00519.

Synonyms: FAAH-1; PSAB
Alternate names: fatty-acid amide hydrolase 1; oleamide hydrolase 1; anandamide amidohydrolase 1
Map Location: 1p35-p34
EC Number: 3.5.1.99
Summary: This gene encodes a protein that is responsible for the hydrolysis of a number of primary and secondary fatty acid amides, including the neuromodulatory compounds anandamide and oleamide. [provided by RefSeq, Jul 2008]
Catalytic Activity: Anandamide + H(2)O = arachidonic acid + ethanolamine.
Catalytic Activity: Oleamide + H(2)O = oleic acid + NH(3).
Enzyme Regulation: Inhibited by O-aryl carbamates and alpha-keto heterocytes.
Function: Degrades bioactive fatty acid amides like oleamide, the endogenous cannabinoid, anandamide and myristic amide to their corresponding acids, thereby serving to terminate the signaling functions of these molecules. Hydrolyzes polyunsaturated substrate anandamide preferentially as compared to monounsaturated substrates.
Similarity: Belongs to the amidase family.
Subcellular Location: Endomembrane system ; Single-pass membrane protein . Cytoplasm, cytoskeleton . Note=Seems to be attached to intracellular membranes and a portion of the cytoskeletal network.
Subunit: Homodimer.
Tissue Specificity: Highly expressed in the brain, small intestine, pancreas, skeletal muscle and testis. Also expressed in the kidney, liver, lung, placenta and prostate.
KEGG pathways: Retrograde endocannabinoid signaling
BioCyc pathways: anandamide degradation
GO function: acylglycerol lipase activity (IEA); carbon-nitrogen ligase activity, with glutamine as amido-N-donor (IEA); fatty acid amide hydrolase activity (IDA)
GO process: fatty acid catabolic process (IDA)
GO component: cytoplasm (IEA); cytoskeleton (IEA); integral component of membrane (IEA); organelle membrane (ISS)
Domains: Amidase; Amidase signature domain; Amidase, conserved site; Amidase, fungi type